Causal activity model. Organism: Danio rerio.

1. activity of and1 [genetic interaction: PMID 41885168]
   is causally upstream of or within pectoral fin morphogenesis [genetic interaction: PMID 41885168]
2. activity of and2 [genetic interaction: PMID 41885168]
   is causally upstream of or within pectoral fin morphogenesis [genetic interaction: PMID 41885168]
3. activity of and1 [genetic interaction: PMID 41885168]
   is causally upstream of or within medial fin morphogenesis [genetic interaction: PMID 41885168]
4. activity of and2 [genetic interaction: PMID 41885168]
   is causally upstream of or within medial fin morphogenesis [genetic interaction: PMID 41885168]
5. activity of and1 [genetic interaction: PMID 41885168]
   is causally upstream of or within male courtship behavior [genetic interaction: PMID 41885168]
6. activity of and2 [genetic interaction: PMID 41885168]
   is causally upstream of or within male courtship behavior [genetic interaction: PMID 41885168]

Gene products: and1, and2

Model: Male courtship behavior enabled by and1 and and2 Drer